sibiromycin biosynthesis

Organisms with evidence: Streptomyces lincolnensis, Streptomyces anulatus, Streptosporangium sibiricum
Source: MetaCyc
The source copy stores no step order; order and directions below are inferred from shared metabolites.

Reactions in order:
1. L-tyrosine + hydrogen peroxide => L-dopa + H2O (EC 1.11.2.6; RXN-21208)
   enzyme: L-tyrosine peroxygenase [Streptomyces lincolnensis], encoded by lmbB2 (Q54355)
2. L-dopa + oxygen => H+ + 2,3-seco-dopa (EC 1.13.11.30; STIZOLOBINATE-SYNTHASE-RXN)
   enzyme: L-dopa 2,3-dioxygenase [Streptomyces lincolnensis], encoded by LmbB1 (Q54354); cofactors: Fe2+
3. 2,3-seco-dopa => 4-[(1Z)-3-carboxylato-3-oxoprop-1-en-1-yl]-2,3-dihydro-1H-pyrrole-2-carboxylate + H2O (RXN-12854; spontaneous)
4. 4-[(1Z)-3-carboxylato-3-oxoprop-1-en-1-yl]-2,3-dihydro-1H-pyrrole-2-carboxylate + H2O => (2S)-4-ethenyl-2,3-dihydro-1H-pyrrole-2-carboxylate + oxalate + H+ (RXN-12859)
   enzyme: 4-[(1E)-3-carboxy-3-oxoprop-1-en-1-yl]-2,3-dihydro-1H-pyrrole-2-carboxylate hydrolase [Streptomyces lincolnensis], encoded by lmbA
5. S-adenosyl-L-methionine + (2S)-4-ethenyl-2,3-dihydro-1H-pyrrole-2-carboxylate => S-adenosyl-L-homocysteine + (2S)-4-(prop-1-en-1-yl)-2,3-dihydro-1H-pyrrole-2-carboxylate + H+ (EC 2.1.1.-; RXN-21205)
   enzyme: lincomycin C-methyltransferase [Streptomyces lincolnensis], encoded by lmbW (Q54376)
6. (2S)-4-(prop-1-en-1-yl)-2,3-dihydro-1H-pyrrole-2-carboxylate => (2S)-4-propylidene-2,3-dihydropyrrole-2-carboxylate + H+ (RXN-21206)
   enzyme: (2S)-4-propylidene-2,3-dihydropyrrole-2-carboxylate isomerase [Streptomyces lincolnensis], encoded by lmbX (Q54378)
7. (2S)-4-propylidene-2,3-dihydropyrrole-2-carboxylate + a reduced factor 420 => (2S)-4-propylidenepyrrolidine-2-carboxylate + an oxidized factor 420 (RXN-23231)
   enzyme: (2S)-4-propylidene-2,3-dihydro-1H-pyrrole-2-carboxylate reductase, gene not recorded
8. ATP + (2S)-4-propylidenepyrrolidine-2-carboxylate + H+ => (2S)-4-propylidenepyrrolidine-2-carboxy-adenylate + diphosphate (RXN-23233)
   enzyme: SibD NRPS adenylation domain, gene not recorded
9. (2S)-4-propylidenepyrrolidine-2-carboxy-adenylate + a holo SibD non-ribosomal peptide synthase => (2S)-4-propylidenepyrrolidine-2-carboxy-[SibD non-ribosomal peptide synthase] + AMP + H+ (RXN-23234)
   enzyme: SibD NRPS thiolation domain, gene not recorded
   follows step 14
10. 3-hydroxy-4-methylanthranilate + ATP + H+ => 3-hydroxy-4-methylanthranilyl-adenylate + diphosphate (EC 2.7.7.97; RXN-17074)
   enzyme: 3-hydroxy-4-methylanthranilate adenylyltransferase [Streptomyces anulatus], encoded by acmA (D6R238)
   enzyme: 3-hydroxy-4-methylanthranilate adenylyltransferase [Streptosporangium sibiricum], encoded by sibE (C0LTL9); cofactors: Mg2+
11. 3-hydroxy-4-methylanthranilyl-adenylate + a holo-[SibE aryl-carrier protein] => a 3-hydroxy-4-methyl-anthranilyl-[SibE aryl-carrier protein] + AMP + H+ (RXN-17498)
   enzyme: 3-hydroxy-4-methylanthranilyl transferase [Streptosporangium sibiricum], encoded by sibE (C0LTL9)
   follows step 13
12. a 3-hydroxy-4-methyl-anthranilyl-[SibE aryl-carrier protein] + NADH + oxygen + H+ => a 3,5-dihydroxy-4-methyl-anthranilyl-[SibE aryl-carrier protein] + NAD+ + H2O (EC 1.14.13.223; RXN-17497)
   enzyme: 3-hydroxy-4-methyl-anthranilyl-[aryl-carrier protein] 5-monooxygenase [Streptosporangium sibiricum], encoded by sibG (C0LTM1); cofactors: FAD
13. (2S)-4-propylidenepyrrolidine-2-carboxy-[SibD non-ribosomal peptide synthase] + a 3,5-dihydroxy-4-methyl-anthranilyl-[SibE aryl-carrier protein] => (2S)-1-(2-amino-3,5-dihydroxy-4-methylbenzoyl)-4-propylidenepyrrolidine-2-carboxy-[SibD non-ribosomal peptide synthase] + a holo-[SibE aryl-carrier protein] (RXN-23242)
   enzyme: SibD NRPS condensation domain, gene not recorded
   follows step 9
14. (2S)-1-(2-amino-3,5-dihydroxy-4-methylbenzoyl)-4-propylidenepyrrolidine-2-carboxy-[SibD non-ribosomal peptide synthase] + NADPH + H+ => (5E,7S,8R)-8,11,13-trihydroxy-12-methyl-5-propylidene-3,9-diazatricyclo[8.4.0.0^3,7]tetradeca-1(14),10,12-trien-2-one + a holo SibD non-ribosomal peptide synthase + NADP+ (RXN-23235)
   enzyme: SibD NRPS reducatse/termination domains, gene not recorded
15. (5E,7S,8R)-8,11,13-trihydroxy-12-methyl-5-propylidene-3,9-diazatricyclo[8.4.0.0^3,7]tetradeca-1(14),10,12-trien-2-one + FAD + H+ => sibiromycin aglycon + FADH2 (RXN-23232)
   enzyme: sibiromycin aglycon oxidoreductase, gene not recorded
16. dTDP-sibirosamine + sibiromycin aglycon => sibiromycin + dTDP + H+ (EC 2.4.1.-; RXN-23241)
   enzyme: sibiromycin sibirosaminetransferase, gene not recorded

Genes (8): lmbB2, LmbB1, lmbA, lmbW, lmbX, acmA, sibE, sibG

Identifier: PWY-8379
Pathway class: Antibiotic Biosynthesis
Expected taxonomic range: Actinobacteria
